bis(2-ethylhexyl) 2,3,4,5-tetrabromophthalate
Rattus norvegicus, Comparative Toxicogenomics Database, MeSH C576262

Bis(2-ethylhexyl) 2,3,4,5-tetrabromophthalate results in increased expression of mRNA:
- Il10, Il6, Tg, Tpo (PMID 38135142)

Bis(2-ethylhexyl) 2,3,4,5-tetrabromophthalate results in increased expression of protein:
- Il10, Tpo (PMID 38135142)

Bis(2-ethylhexyl) 2,3,4,5-tetrabromophthalate results in decreased expression of mRNA:
- Slc5a5 (PMID 38135142)

Bis(2-ethylhexyl) 2,3,4,5-tetrabromophthalate results in decreased expression of protein:
- Tshb (PMID 38135142)

Effects on cell and tissue processes:
- [bis(2-ethylhexyl) 2,3,4,5-tetrabromophthalate affects cellular metabolic process] which results in decreased abundance of 10-hydroxydecanoic acid, in Serum (PMID 38969211)
- [bis(2-ethylhexyl) 2,3,4,5-tetrabromophthalate affects cellular metabolic process] which results in decreased abundance of 3-phenyllactic acid, in Serum (PMID 38969211)
- [bis(2-ethylhexyl) 2,3,4,5-tetrabromophthalate affects cellular metabolic process] which results in decreased abundance of adipic acid, in Serum (PMID 38969211)
- [bis(2-ethylhexyl) 2,3,4,5-tetrabromophthalate affects cellular metabolic process] which results in decreased abundance of daidzein, in Serum (PMID 38969211)
- [bis(2-ethylhexyl) 2,3,4,5-tetrabromophthalate affects cellular metabolic process] which results in decreased abundance of Dehydroascorbic Acid, in Serum (PMID 38969211)
- [bis(2-ethylhexyl) 2,3,4,5-tetrabromophthalate affects cellular metabolic process] which results in decreased abundance of octadecane-1,18-dioic acid, in Serum (PMID 38969211)
- [bis(2-ethylhexyl) 2,3,4,5-tetrabromophthalate affects cellular metabolic process] which results in increased abundance of Adenine, in Serum (PMID 38969211)
- [bis(2-ethylhexyl) 2,3,4,5-tetrabromophthalate affects cellular metabolic process] which results in increased abundance of columbamine, in Serum (PMID 38969211)
- [bis(2-ethylhexyl) 2,3,4,5-tetrabromophthalate affects cellular metabolic process] which results in increased abundance of Deoxycytidine, in Serum (PMID 38969211)
- [bis(2-ethylhexyl) 2,3,4,5-tetrabromophthalate affects cellular metabolic process] which results in increased abundance of desethylterbuthylazine, in Serum (PMID 38969211)
- [bis(2-ethylhexyl) 2,3,4,5-tetrabromophthalate affects cellular metabolic process] which results in increased abundance of genipin, in Serum (PMID 38969211)
- [bis(2-ethylhexyl) 2,3,4,5-tetrabromophthalate affects cellular metabolic process] which results in increased abundance of Palmitoylcarnitine, in Serum (PMID 38969211)
- [bis(2-ethylhexyl) 2,3,4,5-tetrabromophthalate affects cellular metabolic process] which results in increased abundance of phenylacetylglycine, in Serum (PMID 38969211)
- [bis(2-ethylhexyl) 2,3,4,5-tetrabromophthalate affects cellular metabolic process] which results in increased abundance of Polyhydroxybutyrates, in Serum (PMID 38969211)
- bis(2-ethylhexyl) 2,3,4,5-tetrabromophthalate affects lipid metabolic process, in Serum (PMID 38969211)
- [bis(2-ethylhexyl) 2,3,4,5-tetrabromophthalate affects lipid metabolic process] which affects the abundance of acylcarnitine, in Serum (PMID 38969211)
- [bis(2-ethylhexyl) 2,3,4,5-tetrabromophthalate affects lipid metabolic process] which affects the abundance of Diglycerides, in Serum (PMID 38969211)
- [bis(2-ethylhexyl) 2,3,4,5-tetrabromophthalate affects lipid metabolic process] which affects the abundance of Lysophosphatidylcholines, in Serum (PMID 38969211)
- [bis(2-ethylhexyl) 2,3,4,5-tetrabromophthalate affects lipid metabolic process] which affects the abundance of Phosphatidylcholines, in Serum (PMID 38969211)
- [bis(2-ethylhexyl) 2,3,4,5-tetrabromophthalate affects lipid metabolic process] which affects the abundance of phosphatidylethanolamine, in Serum (PMID 38969211)
- [bis(2-ethylhexyl) 2,3,4,5-tetrabromophthalate affects lipid metabolic process] which affects the abundance of Sphingomyelins, in Serum (PMID 38969211)
- [bis(2-ethylhexyl) 2,3,4,5-tetrabromophthalate affects lipid metabolic process] which affects the abundance of Triglycerides, in Serum (PMID 38969211)
- bis(2-ethylhexyl) 2,3,4,5-tetrabromophthalate results in increased positive regulation of thyroid hormone generation, in Blood, Serum (PMID 38135142)
